# IRAK1

Organism: Mus musculus
Source: iPTMnet
Note: the organism is that of the substrates

Substrates (phosphorylation sites) (1):
- Stat3 (signal transducer and activator of transcription 3): S727 (UniProt); PMID 11553624
